3,4,5,3',4'-pentachlorobiphenyl
Danio rerio, Comparative Toxicogenomics Database, MeSH C023035

3,4,5,3',4'-pentachlorobiphenyl results in increased expression of mRNA:
- aak1b, abhd8a, abl2, acin1a, acvr1bb, adamtsl3, adarb2, adcy1a, adcy2a, adcyap1r1a, adgra1a, adgrl1a, adgrl3.1, afdna, aff2, agap3, ahdc1, alk, ank1a, ank2b, ank3a, ankib1a, ankrd11, ankrd28b, ano3, ano8b, apbb2b, apc2, arfgef3, arhgap33, arhgap35b, arhgap44b, arhgef11, arid1aa, arid1ab, arid1b, arid2, asap1a, asxl1, atad2b, atcayb, atn1, atxn2l, atxn7, auts2a, bahcc1b, baiap3, baz2a, bbx, birc6, bltp3b, bmal1b, bmal2, braf, brsk1b, bsnb, C2CD4C, cabin1, cacna1aa, cacna1ab, cacna1ba, cacna1bb, cacna1c, cacna1da, cacna1g, cacna1ha, cacna1ia, cacna2d2a, cacnb4a, cadpsa, camta1a, camta1b, camta2, caskin1, ccdc88aa, cdh23, cdk6, cdkl5, celf5a, celf6, celsr3, CEP170B, chd6, chd9, chrm2a, chrnb2, cica, cicb, ciz1a, clip3, clocka, CNGB1, cnot1, cnot6b, cntn3a.2, cntnap5b, cpeb2, cpeb4a, csmd2, csmd3b, csnk1g1, cspg5a, csrnp2, ctnnd2a, ctnnd2b, cux1a, dab1b, dab2ipa, dclk1b, dennd4a, dgkb, dicer1, dip2bb, dlgap1a, dlgap2a, dlgap2b, dlgap3, dlgap4a, dnmt3aa, dock3, dock4a, dot1l, dscama, dscamb, dscaml1, dtx4b, dyrk1b, ebf1a, ebf3a, efnb2a, eif4g3a, elavl3, elfn1b, ep300a, ep300b, ephb1, epn3b, erbb4b, fam149b1, fam184b, entrep2, fam222bb, fat1a, fat1b, fat2, fat3a, fbrs, fbrsl1, fign, fnbp1a (PMID 28973690)
- foxj3, frmpd1b, frs3, fus, fut9a, gabbr1a, gabbr1b, gabra3, gabrb4, gabrg2, gal3st3, gas7a, gbf1, glcci1a, gna11b, gpr22b, grid1b, grid2ipa, grid2ipb, grin2bb, grk3, grm5a, grm5b, gse1b, gsk3ab, hcn4l, hdac5, hectd4, hnrnpa0a, iffo2b, igsf9ba, igsf9bb, iqsec1b, iqsec2b, iqsec3b, jmjd1cb, kat6a, kcna4, kcnd3, kcnh8, kcnk10b, kcnn1b, kcnq2b, kdm4aa, kdm6al, kdm6ba, kdm6bb, kiaa1549la, kif21b, kif26ba, kirrel1b, klf7b, klhl29, kmt2a, kmt2bb, kmt2ca, kmt2cb, kmt2d, kmt2e, ksr2, l1camb, lcor, leng8, limk1a, lrch2, lrfn5a, lrp1ba, lrp1bb, lrrc4.1, lrrc4ba, lrrc7, lrrk1, LOC100333709, lrtm2a, magi2a, magi2b, magixa, mansc1, map2, map2k4a, map3k10, map3k9, map4k3b, mapk10, mapk8b, mapkbp1, mast1a, mast1b, mast2, mbnl3, mcf2l2, med14, MGAT3, mideasb, mmp24, mntb, mri1, mrtfba, mtcl1, mtus2a, mycbp2, myo10l1, myo16, myt1b, nacc1b, nav1b, nav3, nbeab, nbeal1, nckap5l, ncoa1, ncoa6, ncor2, nfat5a, nfil3-2, nfil3-5, nfixa, nfixb, nhsb, nhsl1a, nlgn1, nlgn2a, nlgn4xb, nol4la, nova2, nr3c2, nrg2b, nrxn2a, nsd1a, nsd1b, nsd3, ntrk3a, nudt14, numb, numbl, nup153, nyap1, nyap2b, onecut1, osbpl6, pax2a, pax2b, pbx4, pcbp3, pcdh11, pcdh1b, pcdh1g11, pcdh1g22, pcdh1g32, pcdh2a30 (PMID 28973690)
- pcdh2a32, pcdh2a35, pcdh2a36, pcdh2g8, pcdh9, pcloa, pclob, pcnx2, pcnx3, pde2a, phactr4b, phf21ab, phlpp1, pias1a, plch1, plekha5, plpp4, plppr2a, plxna1a, plxna2, pnpla6, pom121, pou2f1b, pou2f2b, ppargc1a, ppfia4, ppp6r2b, prickle2a, prkar2b, prr12a, prr12b, ptbp3, ptchd4, ptpn23a, ptprdb, ptprfa, ptprga, ptprt, ptprub, pum2, purab, r3hdm1, rab11fip3, ralgapa2, ralgapb, rap1gds1, raph1a, raph1b, rasgrf2b, rbm14b, rerea, rfx7a, rimbp2b, rnf111, rnf123, rnf19b, rnf44, robo1, robo2, rorcb, rpgrip1l, rps6ka5, runx1t1, rusc1, sall2, samd4a, sap130b, scn4ba, scrt2, sdk2b, sema6cb, septin5b, setd1a, setd1ba, sf1, sgip1a, sgip1b, sh2b1, sh2b2, sh3bp5lb, shank1, shank2b, shank3a, shank3b, shisa7b, shisa9b, sik2a, sipa1, sipa1l1, slc16a6b, slc6a15, slc8a4a, sobpa, sorbs2a, sos2, spega, spegb, spen, srcap, srcin1a, srgap1b, srrm1, ssbp4, SSTR2, stox2a, strbp, stxbp5a, stxbp5l, suco, sv2a, syne1a, syngap1a, syngap1b, synj1, syt2a, syt3, syt7a, syt7b, sytl5, tacr1a, tanc2a, tbc1d30, tcf20, tenm1, tenm4, tet2, tet3, thrab, thsd7ba, tmem151a, tmem94, tnk2a, tnrc18, tnrc6c1, trim24, trim33, trip12, ttbk2a, ttll7, tulp4b, ubap2l, ube2j1, ubn2a, unc5a, unc80, usp24, usp34, usp54a, valopa, vegfba (PMID 28973690)
- wdfy3, wnk1a, wnk1b, wnk2, xkr6a, zbtb20, zc3h12b, zdhhc5a, zeb2b, zfhx3b, zfhx4, zfr2, zfyve9b, znf318, znf385a, znf385b, znf532, znf609a, znf618, znf827 (PMID 28973690)
- ahrra, arhgef19, atp1a1b, c1qbp, cox6b1, cxxc5a, cyb5a, flvcr2a, frmd4bb, fzd9b, gucy1a1, hes1, map3k15, musk, aspnat, sult1st1, timd4, tiparp, tmem47 (PMID 35477799)
- ahr2, cyp2aa12, cyp3a65, cyp3c1, nr1i2 (PMID 25424564)
- cyp1b1, cyp1c1, cyp1c2 (PMID 17686920)
- cat, gpx8 (PMID 25213558)
- gstp1.2, hsp70.3 (PMID 30823661)
- ptgs2a, ptgs2b (PMID 23036320)
- axin2 (PMID 25711857)
- cyp1a (PMID 11337868)
- gstp1.1 (PMID 22269188)

3,4,5,3',4'-pentachlorobiphenyl results in decreased expression of mRNA:
- acbd7, actn3b, aebp1a, ahnak, ak1, aldob, anapc11, angptl2b, angptl4, anxa13l, anxa1a, anxa4, apoa2, apobb.1, apoc1, apof, aqp3a, aqp9b, arsk, asb5b, atg4c, atox1, atp2a1, atp2a1l, atp5f1e, atp5if1b, atp5mg, atp5mc3b, atp5mf, b3gnt7, bglapl, bgna, bhmt, c1qb, c1qtnf5, capn2a, capsla, cav1, cavin2b, cbfb, ccl25b, ccn2b, ccng1, cd74a, cd81b, cd9b, cdo1, chad, chchd10, chchd6b, ciarta, cisha, ckma, ckmb, ckmt2a, clic2, cnmd, coch, col10a1a, col10a1b, col11a1a, col11a2, col18a1a, col1a2, col21a1, col22a1, col5a1, col6a2, col8a1b, col8a2, col9a1a, colec12, coro1a, cox17, cox5ab, cox5b2, cox6b2, cox7a2a, cox7c, cpamd8, cpt1b, cpxm1a, crabp1a, crabp1b, crhbp, crip1, crispld1b, csf1ra, csrp1a, ctdsp1, cyp2ad2, dbpa, dcbld1, dcxr, dhrs7cb, dok1b, ecm2, eef1b2, eef1da, efemp2a, ehbp1l1a, eif3eb, eif3f, eif4ebp3l, emilin2a, emp2, endouc, eno3, enpep, entpd1, entpd2a.1, entpd3, epyc, etfa, eya2, ezra, f10, fabp10a, fam107b, fam114a1, fcer1gl, fgb, fgl2a, fhl2b, flot1b, fstl1a, fxyd3, g0s2, galnt12, galnt6, gapdh, gas1b, GGT5, gldn, glipr2l, gna12a, gpd1b, gpt, gpx1a, gpx4b, grtp1a, hacd1, hax1, hif1al, hint1, hmgb3b, hopx, hsc70, hsd11b2, hsd20b2 (PMID 28973690)
- hsf2, hsp90aa1.2, hspb15, icn, ifitm1, igf1, igf2b, isl2a, isl2b, itgb2, itgbl1, itih5, ivns1abpb, kank1a, kank1b, klhdc3, klhl41b, krt15, krt18a.1, krt4, krt8, krt91, lgals2a, lgals3b, lgi2b, lifrb, loxa, loxl4, lsm3, lsm5, ltbp3, matn1, mcl1a, mdka, mgst1.2, micu2, mmp13b, mmp14b, mmp2, mmp9, moxd1, mrc1a, mrc1b, mslna, mtbl, mttp, mxra8a, mxra8b, mybpc2b, myl10, mylipa, mylz3, myo1cb, mzt1, napab, napsa, nckap1l, ndrg1a, ndufa11, ndufa5, ndufb11, ndufb4, ndufs6, ndufs7, neb, ngs, ninj2, nme2b.1, nme2b.2, nmrk2, nnt2, npc2.1, nr1d2a, oaz2b, olfml3a, osbpl3a, p2rx2, p2rx3a, paqr6, parvaa, pcolcea, pcp4b, pdcd2l, pdgfra, pdgfrl, pdk2a, pgrmc1, phex, piezo1, plbd1a, plp2b, pmela, pmp22b, polr2l, ppdpfa, ppfibp1b, ppp1r14aa, prkab1b, ptges3a, ptges3l, ptn, pvalb3, pvalb4, rack1, ramp2, rbm47, rbp2a, rbx1, rdh8a, reep3a, rhoub, rit1, rnaseka, rpl13, rpl15, rpl18a, rpl24, rpl31, rpl36, rpl36a, rpl37, rpl37a, rpl39, rps11, rps14, rps15, rps15a, rps17, rps19, rps26, rps27.2, rps27l, rps28, rps6, rps7, rps9, rrbp1b, s100a10b, sat2b, SCARNA1, sc:d217, scn4ab, scp2b, scpp1, septin8b, serinc2, serpinf1, serpinh1a, sgk3, sh3pxd2ab (PMID 28973690)
- six1b, six2a, slc10a1, slc1a3a, slc25a15b, slc25a4, slc3a2a, slc4a2b, slc6a16a, slc7a2, sln, smdt1b, smu1b, SNORA62, SNORA84, SNORA9, SNORD21, sp100.3, sparc, spp1, srgn, ssr4, sst6.2, stab1, stard13b, steap4, stk25a, stxbp6l, sult6b1, susd1, syngr2a, tbc1d2, tbca, tfpia, tgm1l1, thbs1b, thy1, tmem14a, tmem176l.1, tnmd, tnnc2.2, tnnt2a, tnnt3b, tpcn2, tpm1, tppp3, tpt1, trpa1b, tspan36, tspan4b, ttn.1, ttn.2, tuba8l3, txnipa, uqcrb, uqcrq, vamp8, vaspa, viml, znf593, zwi (PMID 28973690)
- cyp17a2, fstb, inhbaa, lgr4, lpla, lyve1a, slc3a1, slc4a4a (PMID 35477799)
- pcna (PMID 17686920)
- pomca (PMID 20732339)

3,4,5,3',4'-pentachlorobiphenyl affects the methylation of mRNA:
- ahrra, cebpd, nfe2l2b, sned1, tiparp, vgf (PMID 33064826)

3,4,5,3',4'-pentachlorobiphenyl results in decreased activity of protein:
- cat, sod1 (PMID 25213558)

3,4,5,3',4'-pentachlorobiphenyl results in increased activity of protein:
- ahr2 (PMID 10448124)

3,4,5,3',4'-pentachlorobiphenyl affects the expression of:
- cyp1a (PMID 26616910)

3,4,5,3',4'-pentachlorobiphenyl affects the expression of mRNA:
- sod1 (PMID 25213558)

Interactions in context:
- [3,4,5,3',4'-pentachlorobiphenyl co-treated with perfluorohexanoic acid co-treated with perfluorooctane sulfonic acid] results in decreased expression of ACAA2 mRNA (PMID 28283292)
- AHR2 affects the reaction [3,4,5,3',4'-pentachlorobiphenyl results in increased expression of CYP1A mRNA] (PMID 25424564)
- AHR2 affects the reaction [3,4,5,3',4'-pentachlorobiphenyl results in increased expression of CYP2AA12 mRNA] (PMID 25424564)
- AHR2 affects the reaction [3,4,5,3',4'-pentachlorobiphenyl results in increased expression of CYP3A65 mRNA] (PMID 25424564)
- AHR2 affects the reaction [3,4,5,3',4'-pentachlorobiphenyl results in increased expression of CYP3C1 mRNA] (PMID 25424564)
- AHR2 affects the reaction [3,4,5,3',4'-pentachlorobiphenyl results in increased expression of NR1I2 mRNA] (PMID 25424564)
- AHR2 mRNA affects the reaction [3,4,5,3',4'-pentachlorobiphenyl results in increased expression of CYP1A mRNA] (PMID 23036320)
- AHR2 mRNA affects the reaction [3,4,5,3',4'-pentachlorobiphenyl results in increased expression of PTGS2A mRNA] (PMID 23036320)
- AHR2 mRNA affects the reaction [3,4,5,3',4'-pentachlorobiphenyl results in increased expression of PTGS2B mRNA] (PMID 23036320)
- AHR2 mRNA affects the susceptibility to 3,4,5,3',4'-pentachlorobiphenyl (PMID 23036320)
- AHR2 protein affects the reaction [3,4,5,3',4'-pentachlorobiphenyl results in increased expression of CYP1A mRNA] (PMID 19615353)
- AHR2 protein affects the reaction [3,4,5,3',4'-pentachlorobiphenyl results in increased expression of CYP1B1 mRNA] (PMID 19615353)
- [3,4,5,3',4'-pentachlorobiphenyl co-treated with kenpaullone] results in increased expression of AXIN2 mRNA (PMID 25711857)
- [3,4,5,3',4'-pentachlorobiphenyl co-treated with XAV939] results in increased expression of AXIN2 mRNA (PMID 25711857)
- [3,4,5,3',4'-pentachlorobiphenyl co-treated with kenpaullone] results in increased expression of CYP1A mRNA (PMID 25711857)
- [3,4,5,3',4'-pentachlorobiphenyl co-treated with XAV939] results in increased expression of CYP1A mRNA (PMID 25711857)
- 3,4,5,3',4'-pentachlorobiphenyl promotes the reaction [kenpaullone results in increased expression of CYP1A mRNA] (PMID 25711857)
- [perfluorooctane sulfonic acid co-treated with perfluorohexanoic acid] inhibits the reaction [3,4,5,3',4'-pentachlorobiphenyl results in increased expression of CYP1A mRNA] (PMID 28283292)
- [3,4,5,3',4'-pentachlorobiphenyl co-treated with perfluorohexanoic acid co-treated with perfluorooctane sulfonic acid] results in increased expression of DNMT1 mRNA (PMID 28283292)
- [3,4,5,3',4'-pentachlorobiphenyl co-treated with perfluorohexanoic acid co-treated with perfluorooctane sulfonic acid] results in increased expression of GPX1A mRNA (PMID 28283292)
- [3,4,5,3',4'-pentachlorobiphenyl co-treated with perfluorohexanoic acid] results in increased expression of GPX1A mRNA (PMID 28283292)
- [3,4,5,3',4'-pentachlorobiphenyl co-treated with perfluorohexanoic acid co-treated with perfluorooctane sulfonic acid] results in decreased expression of OSBPL1A mRNA (PMID 28283292)
- [XAV939 co-treated with 3,4,5,3',4'-pentachlorobiphenyl] results in increased expression of RSPO3 mRNA (PMID 25711857)

Effects on cell and tissue processes:
- 3,4,5,3',4'-pentachlorobiphenyl affects adult behavior, in Brain (PMID 28973690)
- 3,4,5,3',4'-pentachlorobiphenyl results in decreased cardiac ventricle morphogenesis, in Embryo, Nonmammalian, Heart (PMID 18660518)
- pifithrin inhibits the reaction [3,4,5,3',4'-pentachlorobiphenyl results in decreased cardiac ventricle morphogenesis], in Embryo, Nonmammalian, Heart (PMID 18660518)
- 3,4,5,3',4'-pentachlorobiphenyl results in decreased cartilage development, in Embryo, Nonmammalian, Branchial Region (PMID 18660518)
- 3,4,5,3',4'-pentachlorobiphenyl results in decreased cartilage development, in Embryo, Nonmammalian, Jaw (PMID 18660518)
- pifithrin inhibits the reaction [3,4,5,3',4'-pentachlorobiphenyl results in decreased cartilage development], in Embryo, Nonmammalian, Branchial Region (PMID 18660518)
- pifithrin inhibits the reaction [3,4,5,3',4'-pentachlorobiphenyl results in decreased cartilage development], in Embryo, Nonmammalian, Jaw (PMID 18660518)
- [3,4,5,3',4'-pentachlorobiphenyl affects DNA methylation involved in gamete generation] which affects regulation of gene expression, in Testis (PMID 35477799)
- 3,4,5,3',4'-pentachlorobiphenyl results in decreased glutathione peroxidase activity, in Embryonic Structures (PMID 25213558)
- [3,4,5,3',4'-pentachlorobiphenyl affects mRNA methylation] which affects regulation of gene expression by genomic imprinting, in Embryo, Nonmammalian (PMID 33064826)
- 3,4,5,3',4'-pentachlorobiphenyl results in increased negative regulation of blood circulation, in Aorta (PMID 30823661)
- 3,4,5,3',4'-pentachlorobiphenyl results in increased negative regulation of multicellular organism growth, in Body Regions (PMID 30823661)
- 3,4,5,3',4'-pentachlorobiphenyl affects pericardium development, in Embryonic Structures, Heart (PMID 27427306)
- secoisolariciresinol inhibits the reaction [3,4,5,3',4'-pentachlorobiphenyl affects pericardium development], in Embryonic Structures, Heart (PMID 27427306)
